Organism: Mus musculus
Source: miRTarBase
Content: experimentally tested microRNA to target interactions; genes are those of the organism named

Weak evidence from HITS-CLIP聽, PMID 24038734 (1):
- Dnajc6 (DnaJ heat shock protein family (Hsp40) member C6)

microRNA: hsa-miR-486-3p
